Regulon: RbsR regulon
Species: Lactobacillus plantarum WCFS1
Database: RegPrecise 3
Biological process: Ribose utilization
Effector: Ribose
Regulator family: LacI
Regulator locus tag: lp_3661
Regulog: RbsR - Lactobacillaceae
Regulator type: Transcription factor
Regulation mode: repressor
Size: 3 genes in 1 operons
Method: comparative genomics reconstruction; positions are relative to the first gene's start codon

Regulated operons:
- rbsK-rbsD-rbsU. Sites: TTATTAAAACGTTTTCATAA at -74 (score 6.2); TTCATAAAACGTTTTAATAA at -61 (score 6.1). Genes: rbsK (lp_3660): Ribokinase (EC 2.7.1.15); rbsD (lp_3659): D-ribose pyranase (D-ribose mutarotase) (EC 5.5.1.n1); rbsU (lp_3658): Putative ribose uptake protein RbsU, GRP transporter family (TC 2.A.7.5).
